Organism: Arabidopsis thaliana
Source: ATRM (Arabidopsis Transcriptional Regulatory Map)

Activated targets (1):
- SYP111 (AT1G08560), syntaxin of plants 111: PMID 19279197

Regulon: PC-MYB1 regulon
Regulator gene: AT4G32730, Homeodomain-like protein
